Serpinb3b (MGI:MGI:2683293)
GO-CAM causal activity model. Organism: Mus musculus.

Annotated activities:
- Serpinb3b has cysteine-type endopeptidase inhibitor activity [PMID 15203214]
- Serpinb3b has serine-type endopeptidase inhibitor activity [PMID 15203214]